MNXR94819: 2-oxoadipate shuttle (cytosol/mitochondria)

Reaction: 2-oxoglutarate (MNXM1368744) [side 1] + 2-oxoadipate (MNXM263) [side 2] = 2-oxoglutarate (MNXM1368744) [side 2] + 2-oxoadipate (MNXM263) [side 1]
Mass and charge balanced. Transport between compartments.
Compounds:
- 2-oxoglutarate (MNXM1368744; chebi:16810), C5H4O5, charge -2, SMILES O=C([O-])CCC(=O)C(=O)[O-]
- 2-oxoadipate (MNXM263; chebi:57499), C6H6O5, charge -2, SMILES O=C([O-])CCCC(=O)C(=O)[O-]

The same reaction in each source database:
- BiGG 2OXOADPTm (2-oxoadipate shuttle (cytosol/mitochondria)): 2-Oxoglutarate [cytosol] + 2 Oxoadipate C6H6O5 [mitochondrion] = 2 Oxoadipate C6H6O5 [cytosol] + 2-Oxoglutarate [mitochondrion]
- BiGG 2OXOADPt (Transport of 2-Oxoadipate by Alpha-Ketoglutarate Antiport): 2-Oxoglutarate [cytosol] + 2 Oxoadipate C6H6O5 [extracellular] = 2-Oxoglutarate [extracellular] + 2 Oxoadipate C6H6O5 [cytosol]
- Rhea 71739: 2-oxoadipate(in) + 2-oxoglutarate(out) = 2-oxoadipate(out) + 2-oxoglutarate(in)
- VMH 2OXOADPTm: 2-Oxoglutarate [mitochondrion] + 2-oxoadipate(2-) [cytosol] => 2-Oxoglutarate [cytosol] + 2-oxoadipate(2-) [mitochondrion]
- VMH 2OXOADPt: 2-oxoadipate(2-) [cytosol] + 2-Oxoglutarate [extracellular] => 2-Oxoglutarate [cytosol] + 2-oxoadipate(2-) [extracellular]
